Reaction: RNase Y + PNPase <-> PNPase-RNase Y complex (SABIO-RK)

Bacillus subtilis: enzyme, rny (O31774), pnp (P50849). Source: Dissection of the network of interactions that links RNA processing with glycolysis in the Bacillus subtilis degradosome (PMID 22198292).
  - PNPase + RNase Y => PNPase-RNase Y complex